An enzyme class
Reactions measured:
- ATP + H2O + Ca2+ <-> ADP + Phosphate + Ca2+
- ATP + SPCA1a <-> ADP + phosphorylated SPCA1a
- ATP + SPCA2 <-> ADP + phosphorylated SPCA2

EC 7.2.2.10, Ca2+-transporting ATPase (SABIO-RK enzyme)
Other names: ATP phosphohydrolase (Ca2+-transporting); sarcoplasmic reticulum ATPase; sarco(endo)plasmic reticulum Ca2+-ATPase; calcium pump; Ca2+-pumping ATPase; plasma membrane Ca-ATPase
Class: Translocases > Catalysing the translocation of inorganic cations > Linked to the hydrolysis of a nucleoside triphosphate